A mathematical model (Homo sapiens)

47. hearth Phosphorylated SHC1 in complex with p-5Y-EGFRvIII recruits GRB2:SOS1 complex: hearth p-5Y-EGFRvIII:p-Y349,Y350-SHC1 [plasma membrane] + hearth GRB2-1:SOS1 [cytosol] => hearth p-5Y-EGFRvIII:p-Y349,Y350-SHC1:GRB2:SOS1 [plasma membrane]
   Recruitment of GRB2:SOS1 complex by SHC1 bound to phosphorylated dimers of EGFRvIII cancer mutant has not been directly tested, but is assumed to happen in the same way it happens with the SHC1 bound to the phosphorylated homodimer of wild-type EGFR (Chardin et al. 1993).
48. liver Phosphorylated SHC1 in complex with p-5Y-EGFRvIII recruits GRB2:SOS1 complex: liver p-5Y-EGFRvIII:p-Y349,Y350-SHC1 [plasma membrane] + liver GRB2-1:SOS1 [cytosol] => liver p-5Y-EGFRvIII:p-Y349,Y350-SHC1:GRB2:SOS1 [plasma membrane]
   Recruitment of GRB2:SOS1 complex by SHC1 bound to phosphorylated dimers of EGFRvIII cancer mutant has not been directly tested, but is assumed to happen in the same way it happens with the SHC1 bound to the phosphorylated homodimer of wild-type EGFR (Chardin et al. 1993).
49. hearth Binding of EGF to ligand-responsive EGFR mutants: hearth EGF [extracellular region] + hearth Ligand-responsive EGFR mutants:HSP90:CDC37 [plasma membrane] => hearth EGF:Ligand-responsive EGFR mutants:HSP90:CDC37 [plasma membrane]
   Ligand-responsive EGFR mutants are able to bind EGF and exhibit increased activity in the presence of EGF.
50. liver Binding of EGF to ligand-responsive EGFR mutants: liver EGF [extracellular region] + liver Ligand-responsive EGFR mutants:HSP90:CDC37 [plasma membrane] => liver EGF:Ligand-responsive EGFR mutants:HSP90:CDC37 [plasma membrane]
   Ligand-responsive EGFR mutants are able to bind EGF and exhibit increased activity in the presence of EGF.
51. hearth SOS-mediated nucleotide exchange of RAS (mediated by GRB2:SOS1 in complex with phosphorylated SHC1 and ligand-responsive p-6Y-EGFR mutants): hearth p21 RAS:GDP [plasma membrane] + hearth GTP [cytosol] => hearth p21 RAS:GTP [plasma membrane] + hearth GDP [cytosol]
   catalyst: hearth Ligand responsive p-6Y-EGFR mutants:p-Y349,350-SHC1:GRB2:SOS1 [plasma membrane]
   SOS1 is the guanine nucleotide exchange factor (GEF) for RAS. SOS1, recruited by GRB2 bound to p-SHC1:p-EGFR mutants, is assumed to activate RAS nucleotide exchange from the inactive form (bound to GDP) to an active form (bound to GTP). Although this reaction has not been shown to occur directly for EGFR cancer mutants, activation of RAF/MAP kinase cascade, through detection of phosphorylated ERK1/2, has been demonstrated in cells expressing EGFR L858R mutant (Sordella et al. 2004, Paez et al. 2004, Shimamura et al. 2005), EGFR E746_A750 mutant (Sordella et al. 2004, Shimamura et al. 2005), EGFR L747_P753delinS mutant (Sordella et al. 2004), and EGFR E746_A750del;T790M double mutant (Shimamura et al. 2005).
52. liver SOS-mediated nucleotide exchange of RAS (mediated by GRB2:SOS1 in complex with phosphorylated SHC1 and ligand-responsive p-6Y-EGFR mutants): liver p21 RAS:GDP [plasma membrane] + liver GTP [cytosol] => liver p21 RAS:GTP [plasma membrane] + liver GDP [cytosol]
   catalyst: liver Ligand responsive p-6Y-EGFR mutants:p-Y349,350-SHC1:GRB2:SOS1 [plasma membrane]
   SOS1 is the guanine nucleotide exchange factor (GEF) for RAS. SOS1, recruited by GRB2 bound to p-SHC1:p-EGFR mutants, is assumed to activate RAS nucleotide exchange from the inactive form (bound to GDP) to an active form (bound to GTP). Although this reaction has not been shown to occur directly for EGFR cancer mutants, activation of RAF/MAP kinase cascade, through detection of phosphorylated ERK1/2, has been demonstrated in cells expressing EGFR L858R mutant (Sordella et al. 2004, Paez et al. 2004, Shimamura et al. 2005), EGFR E746_A750 mutant (Sordella et al. 2004, Shimamura et al. 2005), EGFR L747_P753delinS mutant (Sordella et al. 2004), and EGFR E746_A750del;T790M double mutant (Shimamura et al. 2005).
53. hearth Binding of GRB2:GAB1 complex to p-EGFRvIII mutant: hearth GRB2:GAB1 [cytosol] + hearth p-5Y-EGFRvIII mutant dimer [plasma membrane] => hearth p-5Y-EGFRvIII:GRB2:GAB1 [plasma membrane]
   Direct binding of the GRB2:GAB1 complex to phosphorylated homodimers of EGFRvIII cancer mutant has not been tested. This complex is recruted to EGFR via GRB2 binding to phosphorylated tyrosine residues Y1068 and Y1086 (corresponding to Y1092 and Y1110, respectively, when counting from the first amino acid of the EGFR precursor, prior to cleavage of the 24-amino acid signal peptide at the N-terminus). Phosphorylation of Y1068 (i.e. Y1092) has been directly demonstrated in EGFRvIII mutant (Huang et al. 2007).
54. liver Binding of GRB2:GAB1 complex to p-EGFRvIII mutant: liver GRB2:GAB1 [cytosol] + liver p-5Y-EGFRvIII mutant dimer [plasma membrane] => liver p-5Y-EGFRvIII:GRB2:GAB1 [plasma membrane]
   Direct binding of the GRB2:GAB1 complex to phosphorylated homodimers of EGFRvIII cancer mutant has not been tested. This complex is recruted to EGFR via GRB2 binding to phosphorylated tyrosine residues Y1068 and Y1086 (corresponding to Y1092 and Y1110, respectively, when counting from the first amino acid of the EGFR precursor, prior to cleavage of the 24-amino acid signal peptide at the N-terminus). Phosphorylation of Y1068 (i.e. Y1092) has been directly demonstrated in EGFRvIII mutant (Huang et al. 2007).
55. hearth HSP90 is inactivated by binding to benzaquinoid ansamycins: 2 hearth Benzoquinoid ansamycins [cytosol] + hearth HSP90 [cytosol] => hearth HSP90:Benzoquinoid ansamycins [cytosol]
   Benzoquinoid ansamycins (geldanamycin, herbimycin, and geldanamycin derivatives 17-AAG, 17-DMAG and IPI-504) are antitumor antibiotics that inactivate HSP90 by binding to its substrate-binding pocket.
56. liver HSP90 is inactivated by binding to benzaquinoid ansamycins: 2 liver Benzoquinoid ansamycins [cytosol] + liver HSP90 [cytosol] => liver HSP90:Benzoquinoid ansamycins [cytosol]
   Benzoquinoid ansamycins (geldanamycin, herbimycin, and geldanamycin derivatives 17-AAG, 17-DMAG and IPI-504) are antitumor antibiotics that inactivate HSP90 by binding to its substrate-binding pocket.
57. hearth Phosphorylated SHC1 in complex with ligand-responsive p-6Y-EGFR mutants recruits GRB2:SOS1 complex: hearth GRB2-1:SOS1 [cytosol] + hearth Ligand-responsive p-6Y-EGFR mutants:p-Y349,350-SHC1 [plasma membrane] => hearth Ligand responsive p-6Y-EGFR mutants:p-Y349,350-SHC1:GRB2:SOS1 [plasma membrane]
   Recruitment of GRB2:SOS1 complex by SHC1 bound to phosphorylated dimers of EGFR cancer mutants has not been directly tested, but is assumed to happen in the same way it happens with the SHC1 bound to the phosphorylated homodimer of wild-type EGFR.
58. liver Phosphorylated SHC1 in complex with ligand-responsive p-6Y-EGFR mutants recruits GRB2:SOS1 complex: liver GRB2-1:SOS1 [cytosol] + liver Ligand-responsive p-6Y-EGFR mutants:p-Y349,350-SHC1 [plasma membrane] => liver Ligand responsive p-6Y-EGFR mutants:p-Y349,350-SHC1:GRB2:SOS1 [plasma membrane]
   Recruitment of GRB2:SOS1 complex by SHC1 bound to phosphorylated dimers of EGFR cancer mutants has not been directly tested, but is assumed to happen in the same way it happens with the SHC1 bound to the phosphorylated homodimer of wild-type EGFR.
59. hearth PLC-gamma 1 binds to p-EGFRvIII mutant: hearth PLCG1 [plasma membrane] + hearth p-5Y-EGFRvIII mutant dimer [plasma membrane] => hearth p-5Y-EGFRvIII:PLCG1 [plasma membrane]
   Tyrosine residue Y992 (corresponding to Y1016 when counting from the first amino acid of the EGFR precursor, prior to cleavage of the 24-amino acid signal peptide at the N-terminus), a docking site for PLC-gamma 1 (PLCG1), is phosphorylated in EGFRvIII cancer mutant and expected to recruit PLC-gamma 1 in the same way as the wild-type EGFR receptor (Grandal et al. 2007).
60. liver PLC-gamma 1 binds to p-EGFRvIII mutant: liver PLCG1 [plasma membrane] + liver p-5Y-EGFRvIII mutant dimer [plasma membrane] => liver p-5Y-EGFRvIII:PLCG1 [plasma membrane]
   Tyrosine residue Y992 (corresponding to Y1016 when counting from the first amino acid of the EGFR precursor, prior to cleavage of the 24-amino acid signal peptide at the N-terminus), a docking site for PLC-gamma 1 (PLCG1), is phosphorylated in EGFRvIII cancer mutant and expected to recruit PLC-gamma 1 in the same way as the wild-type EGFR receptor (Grandal et al. 2007).
61. hearth Binding of PI3K to complex of GRB2:GAB1 and p-EGFRvIII: hearth p-5Y-EGFRvIII:GRB2:GAB1 [plasma membrane] + hearth PIK3CA:PIK3R1 [cytosol] => hearth p-5Y-EGFRvIII:GRB2:GAB1:PI3K [plasma membrane]
   EGFRvIII cancer mutant is assumed to recruit the PI3K complex PIK3CA:PIK3R1 in a manner similar to wild-type EGFR (Rodrigues et al. 2000).
62. liver Binding of PI3K to complex of GRB2:GAB1 and p-EGFRvIII: liver p-5Y-EGFRvIII:GRB2:GAB1 [plasma membrane] + liver PIK3CA:PIK3R1 [cytosol] => liver p-5Y-EGFRvIII:GRB2:GAB1:PI3K [plasma membrane]
   EGFRvIII cancer mutant is assumed to recruit the PI3K complex PIK3CA:PIK3R1 in a manner similar to wild-type EGFR (Rodrigues et al. 2000).
63. hearth SOS-mediated nucleotide exchange of RAS (mediated by GRB2:SOS1 in complex with ligand-responsive p-6Y-EGFR mutants): hearth p21 RAS:GDP [plasma membrane] + hearth GTP [cytosol] => hearth p21 RAS:GTP [plasma membrane] + hearth GDP [cytosol]
   catalyst: hearth Ligand-responsive p-6Y-EGFR mutants:GRB2:SOS1 [plasma membrane]
   Based on the wild-type EGFR signaling, it is assumed that the guanine nucleotide exchange factor SOS1 interacts with phosphorylated EGFR mutants through the adaptor protein, GRB2. Upon formation of this complex, SOS1 activates RAS by promoting GDP release and GTP binding. Although this reaction has not been directly confirmed for EGFR cancer mutants, activation of RAF/MAP kinase cascade has been demonstrated, through detection of phosphorylated ERK1/2, in cells expressing EGFR L858R mutant (Sordella et al. 2004, Paez et al. 2004, Shimamura et al. 2005), EGFR E746_A750del mutant (Sordella et al. 2004, Shimamura et al. 2005), EGFR L747_P753delinsS mutant (Sordella et al. 2004) and EGFR E746_A750del;T790M double mutant (Shimamura et al. 2005).
64. liver SOS-mediated nucleotide exchange of RAS (mediated by GRB2:SOS1 in complex with ligand-responsive p-6Y-EGFR mutants): liver p21 RAS:GDP [plasma membrane] + liver GTP [cytosol] => liver p21 RAS:GTP [plasma membrane] + liver GDP [cytosol]
   catalyst: liver Ligand-responsive p-6Y-EGFR mutants:GRB2:SOS1 [plasma membrane]
   Based on the wild-type EGFR signaling, it is assumed that the guanine nucleotide exchange factor SOS1 interacts with phosphorylated EGFR mutants through the adaptor protein, GRB2. Upon formation of this complex, SOS1 activates RAS by promoting GDP release and GTP binding. Although this reaction has not been directly confirmed for EGFR cancer mutants, activation of RAF/MAP kinase cascade has been demonstrated, through detection of phosphorylated ERK1/2, in cells expressing EGFR L858R mutant (Sordella et al. 2004, Paez et al. 2004, Shimamura et al. 2005), EGFR E746_A750del mutant (Sordella et al. 2004, Shimamura et al. 2005), EGFR L747_P753delinsS mutant (Sordella et al. 2004) and EGFR E746_A750del;T790M double mutant (Shimamura et al. 2005).
65. hearth EGFRvIII mutant binds chaperone proteins HSP90 and CDC37: hearth CDC37 [cytosol] + hearth EGFRvIII [plasma membrane] + hearth HSP90 [cytosol] => hearth EGFRvIII mutant:HSP90:CDC37 [plasma membrane]
   Association of EGFRvIII mutant with HSP90 chaperone protein and its co-chaperone CDC37 is necessary for the proper functioning of mutant EGFR.
66. liver EGFRvIII mutant binds chaperone proteins HSP90 and CDC37: liver CDC37 [cytosol] + liver EGFRvIII [plasma membrane] + liver HSP90 [cytosol] => liver EGFRvIII mutant:HSP90:CDC37 [plasma membrane]
   Association of EGFRvIII mutant with HSP90 chaperone protein and its co-chaperone CDC37 is necessary for the proper functioning of mutant EGFR.
67. hearth Trans-autophosphorylation of activated ligand-responsive EGFR mutant dimers: 12 hearth ATP [cytosol] + hearth Active dimers of ligand-responsive EGFR mutants [plasma membrane] => 12 hearth ADP [cytosol] + hearth Ligand-responsive p-6Y-EGFR mutant dimers [plasma membrane]
   catalyst: hearth Active dimers of ligand-responsive EGFR mutants [plasma membrane]
   The cytoplasmic domain of EGFR contains tyrosine, serine and threonine phosphorylation sites. Activation of ligand-responsive EGFR mutants through spontaneous or EGF-induced dimerization results in trans-autophosphorylation of 5 tyrosine residues (Y1016 i.e. Y992 in the mature protein, Y1092 i.e. Y1068 in the mature protein, Y1110 i.e. Y1086 in the mature protein,Y1172 i.e. Y1148 in the mature protein and Y1197 i.e. Y1173 in the mature protein), which enables constitutive receptor signaling as it provides specific binding sites for cytosolic target proteins involved in signal transduction (Zhang et al. 2006, Yun et al. 2007, Sordella et al. 2004, Lee et al. 2006). Tyrosine residue Y1069 i.e. Y1045 in the mature protein, involved in EGFR down-regulation, is usually phosphorylated in ligand-
68. liver Trans-autophosphorylation of activated ligand-responsive EGFR mutant dimers: 12 liver ATP [cytosol] + liver Active dimers of ligand-responsive EGFR mutants [plasma membrane] => 12 liver ADP [cytosol] + liver Ligand-responsive p-6Y-EGFR mutant dimers [plasma membrane]
   catalyst: liver Active dimers of ligand-responsive EGFR mutants [plasma membrane]
   The cytoplasmic domain of EGFR contains tyrosine, serine and threonine phosphorylation sites. Activation of ligand-responsive EGFR mutants through spontaneous or EGF-induced dimerization results in trans-autophosphorylation of 5 tyrosine residues (Y1016 i.e. Y992 in the mature protein, Y1092 i.e. Y1068 in the mature protein, Y1110 i.e. Y1086 in the mature protein,Y1172 i.e. Y1148 in the mature protein and Y1197 i.e. Y1173 in the mature protein), which enables constitutive receptor signaling as it provides specific binding sites for cytosolic target proteins involved in signal transduction (Zhang et al. 2006, Yun et al. 2007, Sordella et al. 2004, Lee et al. 2006). Tyrosine residue Y1069 i.e. Y1045 in the mature protein, involved in EGFR down-regulation, is usually phosphorylated in ligand-
69. hearth SOS-mediated nucleotide exchange of RAS (mediated by GRB2:SOS1 in complex with p-EGFRvIII): hearth p21 RAS:GDP [plasma membrane] + hearth GTP [cytosol] => hearth p21 RAS:GTP [plasma membrane] + hearth GDP [cytosol]
   catalyst: hearth p-5Y-EGFRvIII:GRB2:SOS1 [plasma membrane]
   Based on the wild-type EGFR signaling, it is assumed that the guanine nucleotide exchange factor SOS1 interacts with phosphorylated EGFRvIII mutant through the adaptor protein, GRB2. Upon formation of this complex, SOS1 activates RAS by promoting GDP release and GTP binding. Although this reaction has not been directly confirmed for EGFRvIII cancer mutant, RAS-MAPK signaling cascade is activated in cells expressing EGFRvIII (Montgomery et al.1995).
70. liver SOS-mediated nucleotide exchange of RAS (mediated by GRB2:SOS1 in complex with p-EGFRvIII): liver p21 RAS:GDP [plasma membrane] + liver GTP [cytosol] => liver p21 RAS:GTP [plasma membrane] + liver GDP [cytosol]
   catalyst: liver p-5Y-EGFRvIII:GRB2:SOS1 [plasma membrane]
   Based on the wild-type EGFR signaling, it is assumed that the guanine nucleotide exchange factor SOS1 interacts with phosphorylated EGFRvIII mutant through the adaptor protein, GRB2. Upon formation of this complex, SOS1 activates RAS by promoting GDP release and GTP binding. Although this reaction has not been directly confirmed for EGFRvIII cancer mutant, RAS-MAPK signaling cascade is activated in cells expressing EGFRvIII (Montgomery et al.1995).
71. hearth Ligand-independent dimerization of EGFRvIII mutant: 2 hearth EGFRvIII mutant:HSP90:CDC37 [plasma membrane] => hearth EGFRvIII mutant dimer [plasma membrane]
   EGFRvIII mutant lacks the ligand binding domain and is therefore unable to bind EGFR ligands, but is able to dimerize spontaneously. Self-dimerization may be dependent on N-linked glycosylation.
72. liver Ligand-independent dimerization of EGFRvIII mutant: 2 liver EGFRvIII mutant:HSP90:CDC37 [plasma membrane] => liver EGFRvIII mutant dimer [plasma membrane]
   EGFRvIII mutant lacks the ligand binding domain and is therefore unable to bind EGFR ligands, but is able to dimerize spontaneously. Self-dimerization may be dependent on N-linked glycosylation.
73. hearth EGFRvIII does not bind CBL: hearth p-5Y-EGFRvIII mutant dimer [plasma membrane] + 2 hearth CBL [cytosol] => (nothing)
   In EGFRvIII mutant, Y1069 (i.e. Y1045 in the mature protein) is not phosphorylated (Han et al. 2006, Grandal et al. 2007). Han et al. detected no CBL binding to EGFRvIII mutant (Han et al. 2006), while Grandal et al. detected very little binding, which they explained by indirect recruitment of CBL to EGFRvIII through GRB2 (Grandal et al. 2007).
74. liver EGFRvIII does not bind CBL: liver p-5Y-EGFRvIII mutant dimer [plasma membrane] + 2 liver CBL [cytosol] => (nothing)
   In EGFRvIII mutant, Y1069 (i.e. Y1045 in the mature protein) is not phosphorylated (Han et al. 2006, Grandal et al. 2007). Han et al. detected no CBL binding to EGFRvIII mutant (Han et al. 2006), while Grandal et al. detected very little binding, which they explained by indirect recruitment of CBL to EGFRvIII through GRB2 (Grandal et al. 2007).
75. hearth Binding of SHC1 to p-6Y-EGFR mutants: hearth Ligand-responsive p-6Y-EGFR mutant dimers [plasma membrane] + hearth SHC1 [cytosol] => hearth Ligand-responsive p-6Y-EGFR mutants:SHC1 [plasma membrane]
   SHC1 (Src homology 2 domain-containing transforming protein) is known to bind two phosphorylated tyrosine docking sites of EGFR: Y1148 and Y1173 (corresponding to Y1172 and Y1197 when counting from the first amino acid of EGFR precursor, before the cleavage of the 24-amino acid signal peptide at the N-terminus takes place). Phosphorylation of Y1173 tyrosine residue was directly demonstrated in the following EGFR cancer mutants: EGFR L858R mutant (Sordella et al. 2004, Greulich et al. 2005); EGFR G719S mutant (Greulich et al. 2005); EGFR L747_P753delinsS mutant (Sordella et al. 2004); EGFR L747_A750delinsP (Greulich et al. 2005); EGFRvIII mutant (Han et al. 2006, Grandal et al. 2007); EGFR D770_N771insNPG mutant (Greulich et al. 2005, Xu et al. 2007); EGFR N771_H773dup mutant (Xu et al. 200
76. liver Binding of SHC1 to p-6Y-EGFR mutants: liver Ligand-responsive p-6Y-EGFR mutant dimers [plasma membrane] + liver SHC1 [cytosol] => liver Ligand-responsive p-6Y-EGFR mutants:SHC1 [plasma membrane]
   SHC1 (Src homology 2 domain-containing transforming protein) is known to bind two phosphorylated tyrosine docking sites of EGFR: Y1148 and Y1173 (corresponding to Y1172 and Y1197 when counting from the first amino acid of EGFR precursor, before the cleavage of the 24-amino acid signal peptide at the N-terminus takes place). Phosphorylation of Y1173 tyrosine residue was directly demonstrated in the following EGFR cancer mutants: EGFR L858R mutant (Sordella et al. 2004, Greulich et al. 2005); EGFR G719S mutant (Greulich et al. 2005); EGFR L747_P753delinsS mutant (Sordella et al. 2004); EGFR L747_A750delinsP (Greulich et al. 2005); EGFRvIII mutant (Han et al. 2006, Grandal et al. 2007); EGFR D770_N771insNPG mutant (Greulich et al. 2005, Xu et al. 2007); EGFR N771_H773dup mutant (Xu et al. 200
77. hearth EGF-induced dimerization of ligand-responsive EGFR mutants: 2 hearth EGF:Ligand-responsive EGFR mutants:HSP90:CDC37 [plasma membrane] => hearth EGF:Ligand-responsive EGFR mutants dimer [plasma membrane]
   Although ligand-responsive EGFR mutants dimerize spontaneously, dimerization is increased in the presence of EGF.
78. liver EGF-induced dimerization of ligand-responsive EGFR mutants: 2 liver EGF:Ligand-responsive EGFR mutants:HSP90:CDC37 [plasma membrane] => liver EGF:Ligand-responsive EGFR mutants dimer [plasma membrane]
   Although ligand-responsive EGFR mutants dimerize spontaneously, dimerization is increased in the presence of EGF.
79. hearth Binding of PI3K to complex of GRB2:GAB1 and ligand-responsive p-6Y-EGFR mutants: hearth PIK3CA:PIK3R1 [cytosol] + hearth Ligand-responsive p-6Y-EGFR mutants:GRB2:GAB1 [plasma membrane] => hearth Ligand-responsive p-6Y-EGFR mutants:GRB2:GAB1:PI3K [plasma membrane]
   EGFR cancer mutants are assumed to recruit the PI3K complex PIK3CA:PIK3R1 in a manner similar to wild-type EGFR.
80. liver Binding of PI3K to complex of GRB2:GAB1 and ligand-responsive p-6Y-EGFR mutants: liver PIK3CA:PIK3R1 [cytosol] + liver Ligand-responsive p-6Y-EGFR mutants:GRB2:GAB1 [plasma membrane] => liver Ligand-responsive p-6Y-EGFR mutants:GRB2:GAB1:PI3K [plasma membrane]
   EGFR cancer mutants are assumed to recruit the PI3K complex PIK3CA:PIK3R1 in a manner similar to wild-type EGFR.
81. hearth Non-covalent tyrosine kinase inhibitors bind and inactivate sensitive ligand-responsive EGFR cancer mutants: hearth Active dimers of ligand-responsive EGFR mutants [plasma membrane] + 2 hearth Non-covalent EGFR tyrosine kinase inhibitors [cytosol] => hearth Resistant ligand-responsive EGFR mutants [plasma membrane] + hearth Sensitive ligand-responsive EGFR mutants:Non-covalent EGFR TKIs [plasma membrane]
   Non-covalent (reversible) tyrosine kinase inhibitors (TKIs), erlotinib, gefitinib, lapatinib and vandetanib, selectively inhibit EGFR-stimulated tumor cell growth by blocking EGFR mutant autophosphorylation through competitive inhibition of ATP binding to the kinase domain. A number of EGFR kinase domain mutants and extracellular domain point mutants show increased senistivity to non-covalent TKIs compared with the wild-type EGFR. EGFR kinase domain mutants may be resistant to non-covalent TKIs due to primary or secondary mutations in the kinase domain that increase the affinity of the kinase domain for ATP, such as small insertions within exon 20, and substituion of threonine 790 with methionine (T790M).
82. liver Non-covalent tyrosine kinase inhibitors bind and inactivate sensitive ligand-responsive EGFR cancer mutants: liver Active dimers of ligand-responsive EGFR mutants [plasma membrane] + 2 liver Non-covalent EGFR tyrosine kinase inhibitors [cytosol] => liver Resistant ligand-responsive EGFR mutants [plasma membrane] + liver Sensitive ligand-responsive EGFR mutants:Non-covalent EGFR TKIs [plasma membrane]
   Non-covalent (reversible) tyrosine kinase inhibitors (TKIs), erlotinib, gefitinib, lapatinib and vandetanib, selectively inhibit EGFR-stimulated tumor cell growth by blocking EGFR mutant autophosphorylation through competitive inhibition of ATP binding to the kinase domain. A number of EGFR kinase domain mutants and extracellular domain point mutants show increased senistivity to non-covalent TKIs compared with the wild-type EGFR. EGFR kinase domain mutants may be resistant to non-covalent TKIs due to primary or secondary mutations in the kinase domain that increase the affinity of the kinase domain for ATP, such as small insertions within exon 20, and substituion of threonine 790 with methionine (T790M).
83. hearth Conversion of PIP2 to PIP3 by PI3K bound to ligand-responsive p-6Y-EGFR mutants: hearth ATP [cytosol] + hearth PI(4,5)P2 [plasma membrane] => hearth PI(3,4,5)P3 [plasma membrane] + hearth ADP [cytosol]
   catalyst: hearth Ligand-responsive p-6Y-EGFR mutants:GRB2:GAB1:PI3K [plasma membrane]
   The kinase activity of PI3K mediates the phosphorylation of PIP2 to form PIP3. It is assumed that EGFR cancer mutants induce PI3K/AKT signaling in a manner similar to wild-type EGFR. Phosphorylation of AKT on serine residue S473, and therby activation of PI3K/AKT signaling cascade, has been directly demonstrated in cells expressing the following EGFR cancer mutants: EGFR L858R mutant (Sordella et al. 2004, Paez et al. 2004, Greulich et al. 2005, Shimamura et al. 2005); EGFR G719S mutant (Greulich et al. 2005); EGFR E746_A750del mutant (Sordella et al. 2004, Shimamura et al. 2005); EGFR L747_P753insS mutant (Sordella et al. 2004); EGFR L747_A750delinsP mutant (Greulich et al. 2005); EGFR L861Q mutant (Lee et al. 2006); EGFR D770_N771insNPG mutant (Greulich et al. 2005, Xu et al. 2007); EGFR
84. liver Conversion of PIP2 to PIP3 by PI3K bound to ligand-responsive p-6Y-EGFR mutants: liver ATP [cytosol] + liver PI(4,5)P2 [plasma membrane] => liver PI(3,4,5)P3 [plasma membrane] + liver ADP [cytosol]
   catalyst: liver Ligand-responsive p-6Y-EGFR mutants:GRB2:GAB1:PI3K [plasma membrane]
   The kinase activity of PI3K mediates the phosphorylation of PIP2 to form PIP3. It is assumed that EGFR cancer mutants induce PI3K/AKT signaling in a manner similar to wild-type EGFR. Phosphorylation of AKT on serine residue S473, and therby activation of PI3K/AKT signaling cascade, has been directly demonstrated in cells expressing the following EGFR cancer mutants: EGFR L858R mutant (Sordella et al. 2004, Paez et al. 2004, Greulich et al. 2005, Shimamura et al. 2005); EGFR G719S mutant (Greulich et al. 2005); EGFR E746_A750del mutant (Sordella et al. 2004, Shimamura et al. 2005); EGFR L747_P753insS mutant (Sordella et al. 2004); EGFR L747_A750delinsP mutant (Greulich et al. 2005); EGFR L861Q mutant (Lee et al. 2006); EGFR D770_N771insNPG mutant (Greulich et al. 2005, Xu et al. 2007); EGFR

This is prova (SBML model, repository LucaSforza/sbml2sim).

Organism: Homo sapiens (part 4 of 4)